Organism: Aliivibrio fischeri (strain ATCC 700601 / ES114) (Vibrio fischeri)

Sub-pathway: 5-aminolevulinate from L-glutamyl-tRNA(Glu)
Step 1 of 2: Glutamyl-tRNA reductase, gene hemA (VF_0767), UniProt Q5E6T4, EC 1.2.1.70
  (S)-4-amino-5-oxopentanoate + tRNA(Glu) + NADP(+) = L-glutamyl-tRNA(Glu) + NADPH + H(+) [RHEA:12344]
  Function: Catalyzes the NADPH-dependent reduction of glutamyl-tRNA(Glu) to glutamate 1-semialdehyde (GSA).
  Evidence for the pathway: by sequence model
Step 2 of 2: Glutamate-1-semialdehyde 2,1-aminomutase, gene hemL (VF_2135), UniProt Q5E2W6, EC 5.4.3.8
  (S)-4-amino-5-oxopentanoate = 5-aminolevulinate [RHEA:14265]
  Cofactors: pyridoxal 5'-phosphate
  Location: Cytoplasm
  Evidence for the pathway: by sequence model

Sub-pathway: coproporphyrinogen-III from 5-aminolevulinate
Step 2 of 4: Porphobilinogen deaminase, gene hemC (VF_0066), UniProt Q5E8T5, EC 2.5.1.61
  4 porphobilinogen + H2O = hydroxymethylbilane + 4 NH4(+) [RHEA:13185]
  Cofactors: dipyrromethane
  Evidence for the pathway: by sequence model
Step 4 of 4: Uroporphyrinogen decarboxylase, gene hemE (VF_2402), UniProt Q5E249, EC 4.1.1.37
  uroporphyrinogen III + 4 H(+) = coproporphyrinogen III + 4 CO2 [RHEA:19865]
  Location: Cytoplasm
  Evidence for the pathway: by sequence model

Pathway: protoporphyrin-IX biosynthesis (porphyrin-containing compound metabolism) in Aliivibrio fischeri (strain ATCC 700601 / ES114) (Vibrio fischeri).
